PTPRS (protein tyrosine phosphatase, receptor type, S)
Signalling relations curated in SPIKE. Organism: Homo sapiens.

- Interacts with: EEF1G (IP) [PMID 16169070]; PPFIA1 (IP) [PMID 16713569]; PTPRS [PMID 15978577]; PTPRS [PMID 15978577]; UBR1 (IP) [PMID 16169070]; PFN2 (IP) [PMID 16169070]; RAB35 (IP) [PMID 16169070]; UTP14A (IP) [PMID 16169070]; CHD3 (IP) [PMID 16169070]; TUBB2A (IP) [PMID 16169070]; CEP126 (Y2H) [PMID 16169070, 17145710]; KAT5 (IP) [PMID 16169070]; PTN (IP) [PMID 16169070, 16713569]; MOB4 (IP) [PMID 16169070]; PTPRN (Y2H) [PMID 17145710]; SUMO2 (Y2H) [PMID 17145710]; SETDB1 (IP) [PMID 16169070]; FEZ1 (IP) [PMID 16169070]; UNC119 (IP) [PMID 16169070]; EIF4A2 (IP) [PMID 17353931]